Relations of Saccharomyces cerevisiae DIA4 in KEGG, through Pathway Commons
Pathway Commons derived these pairs by rule from the database's reactions. Any PMIDs belong to those reactions, and may not test the pair.

DIA4 catalyses a step that precedes the step catalysed by ARG1; FBP1.